RHEA:45840: (3R)-3-hydroxydecanoyl-CoA + NADP(+) = 3-oxodecanoyl-CoA + NADPH + H(+)

Left side:
- (3R)-3-hydroxydecanoyl-CoA [(R)-3-hydroxydecanoyl-CoA(4−)]: CHEBI:74272; formula C31H50N7O18P3S, charge -4; SMILES CCCCCCC[C@@H](O)CC(=O)SCCNC(=O)CCNC(=O)[C@H](O)C(C)(C)COP(=O)([O-])OP(=O)([O-])OC[C@H]1O[C@@H](n2cnc3c(N)ncnc32)[C@H](O)[C@@H]1OP(=O)([O-])[O-]
- NADP(+) [NADP(3−)]: CHEBI:58349; formula C21H25N7O17P3, charge -3; SMILES NC(=O)c1ccc[n+]([C@@H]2O[C@H](COP(=O)([O-])OP(=O)([O-])OC[C@H]3O[C@@H](n4cnc5c(N)ncnc54)[C@H](OP(=O)([O-])[O-])[C@@H]3O)[C@@H](O)[C@H]2O)c1
Right side:
- 3-oxodecanoyl-CoA [3-oxodecanoyl-CoA(4−)]: CHEBI:62548; formula C31H48N7O18P3S, charge -4; SMILES CCCCCCCC(=O)CC(=O)SCCNC(=O)CCNC(=O)[C@H](O)C(C)(C)COP(=O)([O-])OP(=O)([O-])OC[C@H]1O[C@@H](n2cnc3c(N)ncnc32)[C@H](O)[C@@H]1OP(=O)([O-])[O-]
- NADPH [NADPH(4−)]: CHEBI:57783; formula C21H26N7O17P3, charge -4; SMILES NC(=O)C1=CN([C@@H]2O[C@H](COP(=O)([O-])OP(=O)([O-])OC[C@H]3O[C@@H](n4cnc5c(N)ncnc54)[C@H](OP(=O)([O-])[O-])[C@@H]3O)[C@@H](O)[C@H]2O)C=CC1
- H(+) [hydron]: CHEBI:15378; formula H, charge 1; SMILES [H+]
Reaction SMILES (left to right): CCCCCCC[C@@H](O)CC(=O)SCCNC(=O)CCNC(=O)[C@H](O)C(C)(C)COP(=O)([O-])OP(=O)([O-])OC[C@H]1O[C@@H](N2C=NC3=C2N=CN=C3N)[C@H](O)[C@@H]1OP(=O)([O-])[O-].NC(=O)C1=CC=C[N+]([C@@H]2O[C@H](COP(=O)([O-])OP(=O)([O-])OC[C@H]3O[C@@H](N4C=NC5=C4N=CN=C5N)[C@H](OP(=O)([O-])[O-])[C@@H]3O)[C@@H](O)[C@H]2O)=C1>>CCCCCCCC(=O)CC(=O)SCCNC(=O)CCNC(=O)[C@H](O)C(C)(C)COP(=O)([O-])OP(=O)([O-])OC[C@H]1O[C@@H](N2C=NC3=C2N=CN=C3N)[C@H](O)[C@@H]1OP(=O)([O-])[O-].NC(=O)C1=CN([C@@H]2O[C@H](COP(=O)([O-])OP(=O)([O-])OC[C@H]3O[C@@H](N4C=NC5=C4N=CN=C5N)[C@H](OP(=O)([O-])[O-])[C@@H]3O)[C@@H](O)[C@H]2O)C=CC1.[H+]
Status: approved, chemically balanced.
